DLGAP1
Type: protein
Organism: Homo sapiens
Identifier: O14490
Protein name: DLG-associated protein 1

Targets:
1. DLGAP1 up-regulates the activity of DLG4 by binding. PMID 9115257
2. DLGAP1 up-regulates the activity of SHANK1 by relocalization. PMID 28179641
3. DLGAP1 up-regulates the activity of SHANK2 by relocalization. PMID 28179641
4. DLGAP1 up-regulates the activity of SHANK3 by relocalization. PMID 28179641